Pathway figure: HL-60 cells were cultured and treated with selective inhibitors of PI3K (Idelalisib), AKT (MK-2206), and mTOR (Everolimus)
Paper: Inhibition of PI3K/AKT/mTOR signaling enhances autophagy in HL-60 acute myeloid leukemia cells: An integrative bioinformatic and in vitro study. Mohammad Malekan, et al. Biochem Biophys Rep. 2025 Dec;44(NA). PMC12409794, F6
Possible Homo sapiens genes, matched automatically to the figure's text: MTOR, ATG7, TSC2, TSC1, RHEB

Caption: HL-60 cells were cultured and treated with selective inhibitors of PI3K (Idelalisib), AKT (MK-2206), and mTOR (Everolimus). RNA was isolated from treated cells and analyzed using real-time PCR to quantify the expression of key autophagy-related genes, including Beclin-1, LC3-II, ATG5, and ATG7. The inhibition of the PI3K/AKT/mTOR signaling pathway resulted in upregulation of these genes, indicating enhanced autophagy in AML cells
